NAD(+) biosynthesis in Pelagibacter ubique (strain HTCC1062)

Class: Cofactor biosynthesis

Sub-pathway: deamido-NAD(+) from nicotinate D-ribonucleotide
Step 1 of 1: Probable nicotinate-nucleotide adenylyltransferase, gene nadD (SAR11_0225), UniProt Q4FP43, EC 2.7.7.18
  nicotinate beta-D-ribonucleotide + ATP + H(+) = deamido-NAD(+) + diphosphate [RHEA:22860]
  Function: Catalyzes the reversible adenylation of nicotinate mononucleotide (NaMN) to nicotinic acid adenine dinucleotide (NaAD).
  Evidence for the pathway: by sequence model
